Potassium
Organism: Homo sapiens

Receptors in cell-cell communication lists:
ABCC8 (ATP-binding cassette sub-family C member 8): listed by MEBOCOST; metabolite transporter; PMID 23226049, 24399968, 22050960, 24700710
GABRA1 (Gamma-aminobutyric acid receptor subunit alpha-1): listed by MetaLinksDB; metabolite inhibition; score 907
GABRA2 (Gamma-aminobutyric acid receptor subunit alpha-2): listed by MetaLinksDB; metabolite inhibition; score 900
GABRA5 (Gamma-aminobutyric acid receptor subunit alpha-5): listed by MetaLinksDB; metabolite inhibition; score 900
GABRA6 (Gamma-aminobutyric acid receptor subunit alpha-6): listed by MetaLinksDB; metabolite inhibition; score 900
KCNH2 (Voltage-gated inwardly rectifying potassium channel KCNH2): listed by MetaLinksDB; metabolite inhibition; score 993
NR3C2 (Mineralocorticoid receptor): listed by MetaLinksDB; metabolite binding; score 885
NR4A2 (Nuclear receptor subfamily 4 group A member 2): listed by MetaLinksDB; metabolite binding; score 816
PTPRG (Receptor-type tyrosine-protein phosphatase gamma): listed by MetaLinksDB; metabolite binding; score 506
PTPRZ1 (Receptor-type tyrosine-protein phosphatase zeta): listed by MetaLinksDB; metabolite binding; score 425